Possible Homo sapiens genes, matched automatically to the figure's text: AQP5, EGFR, SMAD3, SMAD2, CTNNB1

Caption: Signaling pathways associated with AQP5 in cancer. AQP5 is able to activate the EGFR/ERK/p38 MAPK pathway and also increase the phosphorylation of Rb protein by activating the Ras/ERK/Rb signaling pathway. In ovarian cancer, it was found that there was a positive correlation between AQP5 protein expression and NF-κB. However, this is not the case in all cancer cells, as detailed in the manuscript. AQP5 can also enhance the phosphorylation of AKT to promote tumor cell proliferation. EMT is one of the key molecular steps in cancer distant metastasis. Overexpression of AQP5 can upregulate p-Smad2/3 and Wnt/β-catenin, thereby activating EMT. In summary, AQP5 participates in tumor proliferation and migration through a variety of complex signaling pathways. AQP5, aquaporin-5; EGFR, epidermal growth factor receptor; ERK, extracellular-signal-regulated kinase; MAPK, mitogen-activated protein kinase; NF-κB, nuclear factor-κB; Rb, retinoblastoma protein; Ras, reticular activating system; EMT, epithelial-mesenchymal transition; TGF-β, tumor growth factor-β; p, phosphorylated.
Paper: Deciphering the structure, function, expression and regulation of aquaporin-5 in cancer evolution. Liping Wang, et al. Oncol Lett. 2021 Apr;21(4):309. PMC7905525, Figure 2
Pathway figure: Signaling pathways associated with AQP5 in cancer
